Participants:
- an alpha-L-Fuc-(1->2)-beta-D-Gal-(1->3)-alpha-D-GalNAc derivative [α-L-Fuc-(1→2)-β-D-Gal-(1→3)-α-D-GalNAc]: CHEBI:233962; formula C20H34NO15R, charge 0; SMILES *O[C@H]1O[C@H](CO)[C@H](O)[C@H](O[C@@H]2O[C@H](CO)[C@H](O)[C@H](O)[C@H]2O[C@@H]2O[C@@H](C)[C@@H](O)[C@@H](O)[C@@H]2O)[C@H]1NC(C)=O
- UDP-N-acetyl-alpha-D-galactosamine [UDP-N-acetyl-α-D-galactosamine(2−)]: CHEBI:67138; formula C17H25N3O17P2, charge -2; SMILES CC(=O)N[C@H]1[C@@H](OP(=O)([O-])OP(=O)([O-])OC[C@H]2O[C@@H](n3ccc(=O)[nH]c3=O)[C@H](O)[C@@H]2O)O[C@H](CO)[C@H](O)[C@@H]1O
- an alpha-D-GalNAc-(1->3)-[alpha-L-Fuc-(1->2)]-beta-D-Gal-(1->3)-alpha-D-GalNAc derivative [α-D-GalNAc-(1→3)-[α-L-Fuc-(1→2)]-β-D-Gal-(1→3)-α-D-GalNAc]: CHEBI:233967; formula C28H47N2O20R, charge 0; SMILES *O[C@H]1O[C@H](CO)[C@H](O)[C@H](O[C@@H]2O[C@H](CO)[C@H](O)[C@H](O[C@H]3O[C@H](CO)[C@H](O)[C@H](O)[C@H]3NC(C)=O)[C@H]2O[C@@H]2O[C@@H](C)[C@@H](O)[C@@H](O)[C@@H]2O)[C@H]1NC(C)=O
- UDP [UDP(3−)]: CHEBI:58223; formula C9H11N2O12P2, charge -3; SMILES O=c1ccn([C@@H]2O[C@H](COP(=O)([O-])OP(=O)([O-])[O-])[C@@H](O)[C@H]2O)c(=O)[nH]1
- H(+) [hydron]: CHEBI:15378; formula H, charge 1; SMILES [H+]
Reaction SMILES (left to right): *O[C@H]1O[C@H](CO)[C@H](O)[C@H](O[C@@H]2O[C@H](CO)[C@H](O)[C@H](O)[C@H]2O[C@@H]2O[C@@H](C)[C@@H](O)[C@@H](O)[C@@H]2O)[C@H]1NC(C)=O.CC(=O)N[C@H]1[C@@H](OP(=O)([O-])OP(=O)([O-])OC[C@H]2O[C@@H](N3C=CC(=O)NC3=O)[C@H](O)[C@@H]2O)O[C@H](CO)[C@H](O)[C@@H]1O>>*O[C@H]1O[C@H](CO)[C@H](O)[C@H](O[C@@H]2O[C@H](CO)[C@H](O)[C@H](O[C@H]3O[C@H](CO)[C@H](O)[C@H](O)[C@H]3NC(C)=O)[C@H]2O[C@@H]2O[C@@H](C)[C@@H](O)[C@@H](O)[C@@H]2O)[C@H]1NC(C)=O.O=C1C=CN([C@@H]2O[C@H](COP(=O)([O-])OP(=O)([O-])[O-])[C@@H](O)[C@H]2O)C(=O)N1.[H+]
Status: approved, chemically balanced.

Literature: PMID:18842049

These participants make up RHEA:84535: an alpha-L-Fuc-(1->2)-beta-D-Gal-(1->3)-alpha-D-GalNAc derivative + UDP-N-acetyl-alpha-D-galactosamine = an alpha-D-GalNAc-(1->3)-[alpha-L-Fuc-(1->2)]-beta-D-Gal-(1->3)-alpha-D-GalNAc derivative + UDP + H(+)
Gene Ontology function: GO:0004380 glycoprotein-fucosylgalactoside alpha-N-acetylgalactosaminyltransferase activity
Comment: Citation (not indexed by PubMed): DOI: 10.1021/acscatal.6b02755 J Ye, X Liu, P Peng, W Yi, X Chen, F Wang, H Cao (2016) Diversity-oriented enzymatic modular assembly of ABO histo-blood group antigens. ACS Catalysis, 6, 12, 8140-8144
Specific form of: an alpha-L-fucosyl-(1->2)-beta-D-galactosyl derivative + UDP-N-acetyl-alpha-D-galactosamine = an N-acetyl-alpha-D-galactosaminyl-(1->3)-[alpha-L-fucosyl-(1->2)]-beta-D-galactosyl derivative + UDP + H(+) (RHEA:19021)
